A glycan

Properties:
* Mass: 988.9
* Composition: (Gal)2 (GlcNAc)2 (S)3

Reactions:
* Keratan sulfate + H2O <=> Keratan sulfate + G01945 (R07805, EC 3.2.1.103)
* G01945 + H2O <=> G01977 + Sulfate (R07806, EC 3.1.6.4)

Pathways:
* Glycosaminoglycan degradation (map00531)
* Metabolic pathways (map01100)

Modules:
* Keratan sulfate degradation (M00079)

The glycan described above: (Gal)2 (GlcNAc)2 (S)3
KEGG glycan G01945

Cross-references:
* CCSD
* :
* 30947
* 37419
* 42721
* GlyTouCan:
* G77399JK
* JCGGDB:
* JCGG-STR009086
